Omega-3-fatty acids in senescence
Homo sapiens pathway, WikiPathways WP5432
Classified as: fatty acid omega degradation pathway; cellular senescence pathway; lipid metabolic pathway

Omega-3-polyunsaturated fatty acids may help with cellular senescence and other age-related conditions: Cognitive decline, Inflammation, Telomere shortening, DNA damage, and Epigenetic changes. Omega-3s are mainly found in fish and other seafood. However, most people in the world have low levels of EPA and DHA in their blood. Structured forms of omega-3s may have enhanced bioavailability and more powerful effects than simpler forms.

How the pathway is wired:
- Dietary Lipids is converted to α-Linolenic acid (18:3,w3) (catalysed by Phospholipase A2 (PLA2G4A); PMID 10694406, 31433740, 29715470, 12217522)
- α-Linolenic acid (18:3,w3) is converted to Eicosatrienoic acid (20:3,w3) (catalysed by Δ9-Elongase*; PMID 34937850, 35508275, 35284441)
- α-Linolenic acid (18:3,w3) is converted to Stearidonic acid (18:4,w3) (catalysed by FADS2; PMID 10694406, 31433740, 34937850, 35508275, 29715470, 12217522)
- Eicosatrienoic acid (20:3,w3) is converted to Eicosatetraenoic acid (20:4,w3) (catalysed by FADS2; PMID 34937850, 35508275)
- Eicosatetraenoic acid (20:4,w3) is converted to Eicosapentaenoic acid (20:5,w3) (catalysed by FADS1; PMID 10694406, 31433740, 34937850, 35508275, 29715470)
- Eicosapentaenoic acid (20:5,w3) is converted to 5-G3-IsoP* (dashed line; Hypothetical Pathway observed in mice; PMID 16569632)
- Eicosapentaenoic acid (20:5,w3) is converted to 18-G3-IsoP* (dashed line; Hypothetical Pathway observed in mice; PMID 16569632)
- Eicosapentaenoic acid (20:5,w3) is converted to 8-G3-IsoP* (dashed line; Hypothetical Pathway observed in mice; PMID 16569632)
- Eicosapentaenoic acid (20:5,w3) is converted to 15-G3-IsoP* (dashed line; Hypothetical Pathway observed in mice; PMID 16569632)
- Eicosapentaenoic acid (20:5,w3) is converted to 12-G3-IsoP* (dashed line; Hypothetical Pathway observed in mice; PMID 16569632)
- Eicosapentaenoic acid (20:5,w3) is converted to 11-G3-IsoP* (dashed line; Hypothetical Pathway observed in mice; PMID 16569632)
- Eicosapentaenoic acid (20:5,w3) is converted to 5(S)-HpEPE (catalysed by ALOX5; PMID 36878381, 26771963)
- Eicosapentaenoic acid (20:5,w3) is converted to 18S-HpEPE* (catalysed by PTGS2; PMID 21206090, 35227568)
- Eicosapentaenoic acid (20:5,w3) is converted to Docosapentaenoic acid (22:5,w3) (catalysed by ELOVL2, ELOVL5; PMID 20222981, 34371930, 35508275, 29715470, 12217522)
- Eicosapentaenoic acid (20:5,w3) is converted to 18R-HpEPE (catalysed by PTGS2; PMID 21206090, 35227568)
- Eicosapentaenoic acid (20:5,w3) is converted to 15S-HpEPE (catalysed by ALOX15; PMID 33643307, 33534565, 35227568)
- Eicosapentaenoic acid (20:5,w3) is converted to PGG3 (catalysed by (PTGS1, PTGS2); Rhea 50445; PMID 15780594, 24657656, 33260972, 23734181)
- 5-G3-IsoP* is converted to 5-H3-IsoP* (dashed line; Hypothetical Pathway observed in mice; PMID 16569632)
- 5-H3-IsoP* is converted to 5-F3-IsoP* (dashed line; Hypothetical Pathway observed in mice; PMID 28923590, 9240462, 16569632)
- 18-G3-IsoP* is converted to 18-H3-IsoP* (dashed line; PMID 16569632)
- 18-H3-IsoP* is converted to 18-F3-IsoP* (dashed line; Hypothetical Pathway observed in mice; PMID 28923590, 9240462, 16569632)
- 8-G3-IsoP* is converted to 8-H3-IsoP* (dashed line; Hypothetical Pathway observed in mice; PMID 16569632)
- 8-H3-IsoP* is converted to 8-F3-IsoP* (dashed line; Hypothetical Pathway observed in mice; PMID 28923590, 9240462, 16569632)
- 15-G3-IsoP* is converted to 15-H3-IsoP* (dashed line; Hypothetical Pathway observed in mice; PMID 16569632)
- 15-H3-IsoP* is converted to 15-F3-IsoP (dashed line; Hypothetical Pathway observed in mice; PMID 28923590, 9240462, 16569632)
- 12-G3-IsoP* is converted to 12-H3-IsoP* (dashed line; Hypothetical Pathway observed in mice; PMID 16569632)
- 12-H3-IsoP* is converted to 12-F3-IsoP* (dashed line; Hypothetical Pathway observed in mice; PMID 28923590, 9240462, 16569632)
- 11-G3-IsoP* is converted to 11-H3-IsoP* (dashed line; Hypothetical Pathway observed in mice; PMID 16569632)
- 11-H3-IsoP* is converted to 11-F3-IsoP* (dashed line; Hypothetical Pathway observed in mice; PMID 28923590, 9240462, 16569632)
- 5(S)-HpEPE is converted to LTA5* (catalysed by ALOX5; PMID 36878381, 26771963)
- 5(S)-HpEPE is converted to LTB5 (catalysed by Unknown; PMID 26771963)
- 5(S)-HpEPE is converted to RvE4 (catalysed by ALOX15B; PMID 36878381)
- LTA5* is converted to LTC5 (catalysed by LTA4H; PMID 36878381, 26771963)
- LTA5* is converted to 5,6-epoxy-15(S)-HEPE* (catalysed by (ALOX15, ALOX12); PMID 36878381)
- LTC5 is converted to LTD5 (catalysed by Unknown; PMID 26771963)
- 5,6-epoxy-15(S)-HEPE* is converted to LXA5 (PMID 36878381)
- 18S-HpEPE* is converted to 5S-hydroxyperoxy-18S-HEPE (catalysed by ALOX5; PMID 21206090, 17114001)
- 5S-hydroxyperoxy-18S-HEPE is converted to 5S,6S-epoxy-18S-HEPE (catalysed by ALOX5; PMID 21206090, 17114001)
- 5S-hydroxyperoxy-18S-HEPE is converted to 18S-RvE2 (catalysed by Unknown; Rhea 52024; PMID 21206090, 17114001)
- 5S,6S-epoxy-18S-HEPE is converted to 18S-RvE1 (catalysed by LTA4H; PMID 21206090, 17114001)
- Docosapentaenoic acid (22:5,w3) is converted to Tetracosapentanoic acid (24:5,n-3) (catalysed by ELOVL2; Lumped reaction; PMID 20222981, 34371930, 29757195, 29715470)
- Docosapentaenoic acid (22:5,w3) is converted to 17S-HpDPA (catalysed by ALOX15; PMID 29757195)
- Docosapentaenoic acid (22:5,w3) is converted to 13R-HpDPA* (catalysed by PTGS2; dashed line; Hypothetical Pathway; PMID 32313313, 27704804)
- Docosapentaenoic acid (22:5,w3) is converted to 14-HpDPA (catalysed by ALOX12; dashed line; Hypothetical pathway observed in mice; PMID 23736886)
- Tetracosapentanoic acid (24:5,n-3) is converted to Tetracosahexanoic acid (22:6,n-3) (catalysed by FADS2; PMID 29715470, 12217522)
- Tetracosahexanoic acid (22:6,n-3) is converted to Docosahexaenoic acid (22:6,w3) (catalysed by [Peroxisomal beta-oxidation]; PMID 29715470, 12217522)
- Docosahexaenoic acid (22:6,w3) is converted to 7-G4-NeuroP* (dashed line; Hypothetical Pathway; PMID 11141503, 10694406)
- Docosahexaenoic acid (22:6,w3) is converted to 10-G4-NeuroP* (dashed line; Hypothetical Pathway; PMID 11141503, 10694406)
- Docosahexaenoic acid (22:6,w3) is converted to 17-G4-NeuroP* (dashed line; Hypothetical Pathway; PMID 11141503, 10694406)
- Docosahexaenoic acid (22:6,w3) is converted to 14-G4-NeuroP* (dashed line; Hypothetical Pathway; PMID 11141503, 10694406)
- Docosahexaenoic acid (22:6,w3) is converted to 11-G4-NeuroP* (dashed line; Hypothetical Pathway; PMID 11141503, 10694406)
- Docosahexaenoic acid (22:6,w3) is converted to 4-G4-NeuroP* (dashed line; Hypothetical Pathway; PMID 11141503, 10694406)
- Docosahexaenoic acid (22:6,w3) is converted to 20-G4-NeuroP* (dashed line; Hypothetical Pathway; PMID 11141503, 10694406)
- Docosahexaenoic acid (22:6,w3) is converted to 13-G4-NeuroP* (dashed line; PMID 11141503, 10694406)
- Docosahexaenoic acid (22:6,w3) is converted to 17R-HpDHA (catalysed by PTGS2; dashed line; Hypothetical pathway observed invitro; PMID 35268778, 19594757, 21766791)
- Docosahexaenoic acid (22:6,w3) is converted to 7S-HpDHA (catalysed by ALOX5; PMID 34942381, 32404334)
- Docosahexaenoic acid (22:6,w3) is converted to 17S-HpDHA (catalysed by ALOX15; PMID 35268778, 19594757, 29757195, 21766791)
- Docosahexaenoic acid (22:6,w3) is converted to 14R-HDHA (catalysed by (CYP3A4, CYP2C8, CYP2E1, CYP2D6, CYP1A2, CYP2C9); PMID 35859590, 25200603)
- Docosahexaenoic acid (22:6,w3) is converted to 4S-HpDHA (catalysed by ALOX5; PMID 31248084)
- Docosahexaenoic acid (22:6,w3) is converted to 14S-HpDHA (catalysed by ALOX12; PMID 34371930, 25036362, 35859590)
- 7-G4-NeuroP* is converted to 7-H4-NeuroP* (dashed line; Hypothetical Pathway; PMID 11141503, 10694406)
- 7-H4-NeuroP* is converted to 7-F4-NeuroP (dashed line; Hypothetical Pathway; PMID 15894799, 28923590, 11141503)
- 7-H4-NeuroP* is converted to 7-E4-NeuroP (dashed line; Hypothetical Pathway; PMID 11141503, 10694406)
- 7-H4-NeuroP* is converted to 7-D4-NeuroP (dashed line; Hypothetical Pathway; PMID 11141503, 10694406)
- 10-G4-NeuroP* is converted to 10-H4-NeuroP (dashed line; Hypothetical Pathway; PMID 11141503, 10694406)
- 10-H4-NeuroP is converted to 10-F4-NeuroP (dashed line; Hypothetical Pathway; PMID 28923590, 15894799, 11141503)
- 10-H4-NeuroP is converted to 10-E4-NeuroP (dashed line; Hypothetical Pathway; PMID 11141503, 10694406)
- 10-H4-NeuroP is converted to 10-D4-NeuroP (dashed line; Hypothetical Pathway; PMID 11141503, 10694406)
- 17-G4-NeuroP* is converted to 17-H4-NeuroP* (dashed line; Hypothetical Pathway; PMID 11141503, 10694406)
- 17-H4-NeuroP* is converted to 17-D4-NeuroP (dashed line; Hypothetical Pathway; PMID 11141503, 10694406)
- 17-H4-NeuroP* is converted to 17-F4-NeuroP (dashed line; Hypothetical Pathway; PMID 15894799, 28923590, 14659440, 11141503)
- 17-H4-NeuroP* is converted to 17-E4-NeuroP (dashed line; Hypothetical Pathway; PMID 11141503, 10694406)
- 14-G4-NeuroP* is converted to 14-H4-NeuroP (dashed line; Hypothetical Pathway; PMID 11141503, 10694406)
- 14-H4-NeuroP is converted to 14-F4-NeuroP (dashed line; Hypothetical Pathway; PMID 15894799, 28923590, 11141503)
- 14-H4-NeuroP is converted to 14-E4-NeuroP (dashed line; Hypothetical Pathway; PMID 11141503, 10694406)
- 14-H4-NeuroP is converted to 14-D4-NeuroP (dashed line; Hypothetical Pathway; PMID 11141503, 10694406)
- 11-G4-NeuroP* is converted to 11-H4-NeuroP (dashed line; Hypothetical Pathway; PMID 11141503, 10694406)
- 11-H4-NeuroP is converted to 11-D4-NeuroP (dashed line; Hypothetical Pathway; PMID 11141503, 10694406)
- 11-H4-NeuroP is converted to 11-E4-NeuroP (dashed line; Hypothetical Pathway; PMID 11141503, 10694406)
- 11-H4-NeuroP is converted to 11-F4-NeuroP (dashed line; Hypothetical Pathway; PMID 15894799, 28923590, 11141503)
- 4-G4-NeuroP* is converted to 4-H4-NeuroP* (dashed line; Hypothetical Pathway; PMID 11141503, 10694406)
- 4-H4-NeuroP* is converted to 4-D4-NeuroP (dashed line; Hypothetical Pathway; PMID 10694406, 11141503)
- 4-H4-NeuroP* is converted to 4-E4-NeuroP (dashed line; Hypothetical Pathway; PMID 11141503, 10694406)
- 4-H4-NeuroP* is converted to 4-F4-NeuroP (dashed line; Hypothetical Pathway; PMID 15894799, 28923590, 11141503)
- 20-G4-NeuroP* is converted to 20-H4-NeuroP* (dashed line; Hypothetical Pathway; PMID 11141503, 10694406)
- 20-H4-NeuroP* is converted to 20-E4-NeuroP (dashed line; Hypothetical Pathway; PMID 11141503)
- 20-H4-NeuroP* is converted to 20-F4-NeuroP (dashed line; Hypothetical Pathway; PMID 15894799, 28923590, 11141503)
- 20-H4-NeuroP* is converted to 20-D4-NeuroP (dashed line; Hypothetical Pathway; PMID 11141503)
- 13-G4-NeuroP* is converted to 13-H4-NeuroP* (dashed line; Hypothetical Pathway; PMID 11141503, 10694406)
- 13-H4-NeuroP* is converted to 13-F4-NeuroP (dashed line; Hypothetical Pathway; PMID 28923590, 15894799, 11141503)
- 13-H4-NeuroP* is converted to 13-E4-NeuroP (dashed line; Hypothetical Pathway; PMID 11141503, 10694406)
- 13-H4-NeuroP* is converted to 13-D4-NeuroP (dashed line; Hypothetical Pathway; PMID 11141503, 10694406)
- 17R-HpDHA is converted to 17R-HDHA (catalysed by Peroxidase; dashed line; Hypothetical pathway observed invitro; PMID 35268778, 21766791)
- 17R-HDHA is converted to 4S,5-epoxy-17R-HDHA (catalysed by ALOX5; dashed line; Hypothetical pathway observed invitro; PMID 35268778, 21766791)
- 17R-HDHA is converted to 7S,8-epoxy-17R-HDHA (catalysed by ALOX5; dashed line; Hypothetical pathway observed invitro; PMID 35268778, 21766791)
- 4S,5-epoxy-17R-HDHA is converted to AT-RvD3 (catalysed by Hydrolase*; dashed line; Hypothetical pathway observed invitro; PMID 35268778, 19594757, 21766791)
- 4S,5-epoxy-17R-HDHA is converted to AT-RvD4 (catalysed by Hydrolase*; dashed line; Hypothetical pathway observed invitro; PMID 35268778, 19594757, 21766791)
- 7S,8-epoxy-17R-HDHA is converted to AT-RvD1 (catalysed by Hydrolase*; dashed line; Hypothetical pathway observed invitro; PMID 19594757, 35268778, 21766791)
- 7S,8-epoxy-17R-HDHA is converted to AT-RvD2 (catalysed by Hydrolase*; dashed line; Hypothetical pathway observed invitro; PMID 19594757, 35268778, 21766791)
- 7S-HpDHA is converted to 7S-hydroperoxy-17S-HDHA (catalysed by ALOX15; PMID 34942381, 32404334)
- 7S-HpDHA is converted to 7S,17S-diHpDHA (catalysed by ALOX15B, ALOX15; PMID 32404334, 34942381)
- 7S-hydroperoxy-17S-HDHA is converted to 7S,8-epoxy-17S-HDHA (catalysed by Enzymatic Epoxidation; PMID 35268778, 29757195, 21766791)
- 7S-hydroperoxy-17S-HDHA is converted to RvD5 (catalysed by Peroxidase; PMID 35268778, 29757195)
- 7S,8-epoxy-17S-HDHA is converted to RvD1 (catalysed by Hydrolase*; PMID 19594757, 29757195, 35268778, 21766791)
- 7S,8-epoxy-17S-HDHA is converted to RvD2 (catalysed by Hydrolase*; PMID 19594757, 29757195, 35268778, 21766791)
- 7S,8-epoxy-17S-HDHA is converted to RCTR1 (catalysed by Unknown; PMID 31323323, 34741578, 25713027)
- RvD1 stimulates GPR32 (PMID 35292355)
- RvD1 stimulates FPR2 (PMID 35292355)
- RvD1 is converted to 8-oxo-RvD1 (catalysed by HPGD; PMID 32885825)
- RvD1 is converted to 17-oxo-RvD1 (catalysed by HPGD; PMID 32885825)
- RvD2 is converted to 16-oxo-RvD2 (catalysed by HPGD; PMID 32885825)
- RvD2 is converted to 7-oxo-RvD2 (catalysed by HPGD; PMID 32885825)
- RCTR1 is converted to RCTR2 (PMID 31323323, 34741578, 25713027)
- RCTR2 is converted to RCTR3 (catalysed by DPEP1; PMID 31323323, 34741578, 25713027)
- 17S-HpDHA is converted to 17S-HDHA (catalysed by Peroxidase; PMID 29757195, 21766791)
- 17S-HpDHA is converted to 7S,17S-diHpDHA (catalysed by ALOX5; PMID 32404334, 34942381)
- 17S-HpDHA is converted to 4S-hydroperoxy-17S-HDHA (catalysed by ALOX5; PMID 29757195, 34942381)
- 17S-HpDHA is converted to 16S,17S-epoxyprotectin (catalysed by ALOX15; PMID 19594757, 36341938, 31323323)
- 17S-HDHA is converted to 7S-hydroperoxy-17S-HDHA (catalysed by ALOX5; PMID 35268778, 29757195, 21766791)
- 17S-HDHA is converted to 4S-hydroperoxy-17S-HDHA (catalysed by ALOX5; PMID 35268778, 29757195, 21766791)
- 4S-hydroperoxy-17S-HDHA is converted to 4S,5-epoxy-17S-HDHA (catalysed by Dehydration*; PMID 35268778, 29757195, 21766791)
- 4S-hydroperoxy-17S-HDHA is converted to RvD6 (catalysed by Peroxidase; PMID 35268778, 29757195, 21766791)
- 4S,5-epoxy-17S-HDHA is converted to RvD3 (catalysed by Hydrolase*; PMID 35268778, 21766791, 29757195)
- 4S,5-epoxy-17S-HDHA is converted to RvD4 (catalysed by Hydrolase*; PMID 35268778, 21766791, 29757195)
- 16S,17S-epoxyprotectin is converted to PD1 (catalysed by Hydrolase*; PMID 19594757, 36341938, 37806439)
- 16S,17S-epoxyprotectin is converted to PD2* (catalysed by GGT1, Hydrolase*; PMID 36341938, 37806439)
- 16S,17S-epoxyprotectin is converted to PDX (catalysed by ALOX15; PMID 37806439, 36341938)
- 16S,17S-epoxyprotectin is converted to PCTR1 (catalysed by GST (GSTP1); Hypothetical reaction; PMID 31323323, 34741578, 25713027, 36341938)
- PCTR1 is converted to PCTR2 (catalysed by GGT1; Hypothetical reaction; PMID 31323323, 34741578, 25713027)
- PCTR2 is converted to PCTR3 (catalysed by DPEP1; Hypothetical reaction; PMID 31323323, 34741578, 25713027)
- 14R-HDHA is converted to MaR-L2 (catalysed by (CYP3A4, CYP2C8, CYP2E1, CYP2D6, CYP1A2, CYP2C9); PMID 35859590, 25200603)
- 4S-HpDHA is converted to 4S-hydroperoxy-17S-HDHA (catalysed by ALOX15; PMID 34942381)
- 14S-HpDHA is converted to 14S-HDHA (catalysed by Reduction*; PMID 35859590, 25200603)
- 14S-HpDHA is converted to 13S,14S-epoxy-maresin (catalysed by ALOX15; PMID 32706084, 29674943, 25139562, 25036362)
- 14S-HDHA is converted to MaR-L1 (catalysed by (CYP3A4, CYP2C8, CYP2E1, CYP2D6, CYP1A2, CYP2C9); PMID 35859590, 25200603)
- 13S,14S-epoxy-maresin is converted to MCTR1 (catalysed by GSTM4, LTC4S; PMID 32706084, 29674943, 25139562, 25036362, 27791009)
- 13S,14S-epoxy-maresin is converted to Maresin 2 (catalysed by EPHX2; PMID 32706084, 29674943, 25139562, 25036362, 27791009)
- 13S,14S-epoxy-maresin is converted to Maresin 1 (catalysed by Hydrolase*; PMID 32706084, 29674943, 25139562, 27791009)
- MCTR1 is converted to MCTR2 (catalysed by GGT1; PMID 32706084, 29674943, 25139562, 27791009)
- MCTR2 is converted to MCTR3 (catalysed by DPEP1; PMID 32706084, 29674943, 25139562, 27791009)
- Maresin 1 stimulates RORalpha (PMID 32706084, 29674943, 25139562)
- Maresin 1 stimulates LGR6 receptor (PMID 32706084, 29674943, 25139562)
- 17S-HpDPA is converted to 7S,17S-diHpDPA (catalysed by ALOX5; PMID 29757195)
- 17S-HpDPA is converted to 16S,17S-epoxy-DPA (catalysed by Unknown; PMID 23736886, 28602942)
- 7S,17S-diHpDPA is converted to RvD5(n-3 DPA)* (catalysed by Reduction*; PMID 29757195)
- 7S,17S-diHpDPA is converted to 7S,8R-epoxy-17S-HDPA* (catalysed by Unknown; PMID 29757195)
- 7S,8R-epoxy-17S-HDPA* is converted to RvD1(n-3 DPA)* (catalysed by Hydrolysis*; PMID 29757195)
- 7S,8R-epoxy-17S-HDPA* is converted to RvD2(n-3 DPA)* (catalysed by Hydrolysis*; PMID 29757195)
- 16S,17S-epoxy-DPA is converted to PD1(n-3 DPA) (catalysed by Unknown; PMID 23736886, 28602942)
- 16S,17S-epoxy-DPA is converted to PD2(n-3 DPA) (catalysed by Unknown; PMID 23736886)
- 13R-HpDPA* is converted to 7-hydroperoxy-13R-HpDPA* (catalysed by Unknown; dashed line; Hypothetical Pathway; PMID 32313313)
- 7-hydroperoxy-13R-HpDPA* is converted to RvT4 (catalysed by Unknown; dashed line; Hypothetical Pathway; PMID 32313313, 27704804)
- 7-hydroperoxy-13R-HpDPA* is converted to 7,8-epoxy-13R-HDPA* (catalysed by Unknown; dashed line; Hypothetical Pathway; PMID 32313313)
- RvT4 is converted to RvT1 (catalysed by Unknown; dashed line; Hypothetical Pathway; PMID 32313313, 27704804)
- 7,8-epoxy-13R-HDPA* is converted to RvT2 (catalysed by Unknown; dashed line; Hypothetical Pathway; PMID 32313313, 27704804)
- 7,8-epoxy-13R-HDPA* is converted to RvT3 (catalysed by Unknown; dashed line; Hypothetical Pathway; PMID 32313313, 27704804)
- 14-HpDPA is converted to Mar3(n-3 DPA) (catalysed by Unknown; dashed line; Hypothetical pathway observed in mice; PMID 23736886)
- 14-HpDPA is converted to 13,14-epoxy-DPA* (catalysed by Unknown; dashed line; Hypothetical pathway observed in mice; PMID 23736886)
- 13,14-epoxy-DPA* is converted to Mar2(n-3 DPA)* (catalysed by Unknown; dashed line; Hypothetical pathway observed in mice; PMID 23736886)
- 13,14-epoxy-DPA* is converted to Mar1(n-3 DPA) (catalysed by Unknown; dashed line; Hypothetical pathway observed in mice; PMID 23736886)
- 18R-HpEPE is converted to RvE3 (catalysed by ALOX15; PMID 35227568)
- 18R-HpEPE is converted to 5S-hydroxyperoxy-18R-HEPE (catalysed by ALOX5; PMID 21206090, 35227568)
- 5S-hydroxyperoxy-18R-HEPE is converted to RvE2 (catalysed by Peroxidase; Rhea 52020; PMID 21206090)
- 5S-hydroxyperoxy-18R-HEPE is converted to 5S,6S-epoxy-18R-HEPE (catalysed by ALOX5; PMID 21206090, 35227568)
- 5S,6S-epoxy-18R-HEPE is converted to 5S,12R,18R-TriHEPE* (catalysed by Non-enzymatic hydrolysis; PMID 35227568)
- 5S,6S-epoxy-18R-HEPE is converted to 5S,6S,18R-TriHEPE* (catalysed by Non-enzymatic hydrolysis; PMID 35227568)
- 5S,6S-epoxy-18R-HEPE is converted to 5S,6R,18R-TriHEPE* (catalysed by Non-enzymatic hydrolysis; PMID 35227568)
- 5S,6S-epoxy-18R-HEPE is converted to 5S,12S,18R-TriHEPE (catalysed by Non-enzymatic hydrolysis; Rhea 50868; PMID 35227568)
- 5S,6S-epoxy-18R-HEPE is converted to RvE1 (catalysed by LTA4H; PMID 21206090, 35227568)
- RvE1 stimulates CMKLR1 (PMID 35227568)
- RvE1 is converted to 19-hydroxy-RvE1 (catalysed by Unknown; PMID 35227568)
- RvE1 is converted to 12-oxo-RvE1 (PMID 35227568)
- RvE1 is converted to 20-hydroxy-RvE1 (catalysed by Cytochrome P450; PMID 35227568)
- RvE1 is converted to 18-oxo-RvE1 (catalysed by Enzymatic dehydrogenation; PMID 35227568, 19594757)
- 12-oxo-RvE1 is converted to 10,11,dihydro-12-oxo-RvE1 (PMID 35227568)
- 10,11,dihydro-12-oxo-RvE1 is converted to 10,11-dihydro-RvE1 (PMID 35227568)
- 20-hydroxy-RvE1 is converted to 20-carboxy-RvE1* (catalysed by Cytochrome P450; PMID 35227568)
- 15S-HpEPE is converted to 15S-hydroxy-5S-HpEPE* (catalysed by ALOX5; PMID 33643307, 33534565, 35227568)
- 15S-hydroxy-5S-HpEPE* is converted to RvE4 (catalysed by Peroxidase; PMID 33643307, 33534565, 35227568)
- PGG3 is converted to PGH3 (catalysed by (PTGS1, PTGS2); PMID 15780594, 24657656, 33260972, 23734181)
- PGH3 is converted to PGI3 (catalysed by PGIS (PTGIS); PMID 15780594, 24657656, 2748920, 23734181)
- PGH3 is converted to TxA3 (catalysed by TXAS (TBXAS1); PMID 15780594, 24657656, 2748920, 23734181)
- PGH3 is converted to PGD3 (catalysed by PGDS (PTGDS); PMID 15780594, 24657656, 2748920, 23734181, 26374175)
- PGH3 is converted to PGF3α (catalysed by Prostaglandin F synthase; PMID 15780594, 24657656, 23734181, 26374175)
- PGH3 is converted to PGE3 (catalysed by PGES (PTGES); Rhea 50453; PMID 15780594, 24657656, 2748920, 23734181, 26374175)
- PGI3 is converted to 6-keto-PGF2α* (dashed line; Hypothetical Pathway; PMID 26374175)
- TxA3 is converted to TxB3 (Hypothetical Pathway; PMID 26374175)
- PGD3 is converted to 15d-PGD3* (catalysed by Dehydration; dashed line; Hypothetical Pathway observed in mice; PMID 23734181)
- PGD3 is converted to Δ12-PGJ3 (dashed line; Hypothetical Pathway; PMID 26374175)
- PGD3 is converted to PGJ3 (catalysed by Dehydration; dashed line; Hypothetical Pathway observed in mice; PMID 23734181, 26374175)
- Δ12-PGJ3 is converted to 15d-PGJ3 (dashed line; Hypothetical Pathway; PMID 26374175)
- PGJ3 is converted to 15d-PGJ3 (catalysed by Dehydration; dashed line; Hypothetical Pathway observed in mice; PMID 23734181, 26374175)
- Stearidonic acid (18:4,w3) is converted to Eicosatetraenoic acid (20:4,w3) (catalysed by ELOVL5; PMID 10694406, 31433740, 34937850, 35508275, 29715470, 12217522)
- Mitochondrial dysfunction-associated senescence Oncogene-induced senescence(RAS) stimulates ELOVL5 (PMID 33811820)
- Irradiation-induced Senescence stimulates Docosahexaenoic acid (22:6,w3) (PMID 33811820)
- Irradiation-induced Senescence stimulates Eicosapentaenoic acid (20:5,w3) (PMID 33811820)
- Irradiation-induced Senescence stimulates Docosapentaenoic acid (22:5,w3) (PMID 33811820)
- Irradiation-induced senescence stimulates ALOX12 (PMID 31687975, 33811820)
- Mitochondrial dysfunction-associated senescence Oncogene-induced senescence(RAS) Irradiation-induced senescence stimulates ALOX15 (PMID 33811820, 31687975)

Members (31): CYP3A4, CYP2C8, CYP2E1, ALOX15B, CYP2D6, CYP1A2, CYP2C9, ALOX5, PTGS2, FPR2, LTA4H, GPR32, ELOVL5, TBXAS1, PTGDS, PTGES, PLA2G4A, PTGIS, FADS2, FADS1, PTGS1, ALOX12, GGT1, DPEP1, HPGD, ELOVL2, ALOX15, GSTM4, LTC4S, EPHX2, GSTP1

Compounds: TxB3 (CHEBI:84444), 15d-PGJ3 (CHEBI:140223), Tetracosapentanoic acid (24:5,n-3) (HMDB0006323), MaR-L2 (CHEBI:137350), 6-keto-PGF2α*, 4S-HpDHA, PGE3 (CHEBI:28031), 7S,17S-diHpDHA (CHEBI:140245), PGJ3 (CHEBI:140267), Δ12-PGJ3 (CHEBI:140274), MaR-L1 (CHEBI:137349), 14S-HDHA (CHEBI:137347), 15d-PGD3*, Tetracosahexanoic acid (22:6,n-3) (PubChem-compound 11792612), 14R-HDHA (CHEBI:137346), 5S,12S,18R-TriHEPE (CHEBI:133822), 16S,17S-epoxy-DPA (CHEBI:140224), 17R-HpDHA (CHEBI:138590), RvE3 (CHEBI:138542), 19-hydroxy-RvE1 (CHEBI:165268), 5S,6S-epoxy-18R-HEPE (CHEBI:132219), 20-carboxy-RvE1*, RvE2 (CHEBI:81560), RvD5 (CHEBI:138645), 7S,8-epoxy-17S-HDHA (PubChem-compound 53477500), AT-RvD3 (CHEBI:138615), RvD5(n-3 DPA)*, RvD4 (CHEBI:138649), RvD6 (CHEBI:138643), Docosahexaenoic acid (22:6,w3) (CHEBI:36005), RvD3 (CHEBI:138648), PD1(n-3 DPA) (CHEBI:140265), 5S-hydroxyperoxy-18R-HEPE (CHEBI:81562), 5S-hydroxyperoxy-18S-HEPE (CHEBI:91287), 7S,8-epoxy-17R-HDHA (CHEBI:138613), 15S-hydroxy-5S-HpEPE*, RvE4 (CAS 1025684-60-9), 17S-HDHA (CHEBI:138640), 17S-HpDPA (CHEBI:136118), 5S,12R,18R-TriHEPE*, 10,11,dihydro-12-oxo-RvE1 (CHEBI:165276), 18-oxo-RvE1 (CHEBI:131617), Docosapentaenoic acid (22:5,w3) (CHEBI:53488), RvE1 (CHEBI:81559), 20-hydroxy-RvE1 (CHEBI:165269), 18S-HpEPE*, 7S,17S-diHpDPA (CHEBI:140248), 7S-hydroperoxy-17S-HDHA (CHEBI:138642), 5S,6S,18R-TriHEPE*, 15S-HpEPE (CHEBI:165266), 7S,8R-epoxy-17S-HDPA*, 4S,5-epoxy-17R-HDHA (CHEBI:187528), 18R-HpEPE (CHEBI:138565), 5S,6R,18R-TriHEPE*, 5S,6S-epoxy-18S-HEPE (CHEBI:138490), 18S-RvE2 (CHEBI:137034), 17R-HDHA (CHEBI:91137), 17S-HpDHA (CHEBI:136113), 12-oxo-RvE1 (CHEBI:165264), 18S-RvE1 (CHEBI:137038), 13,14-epoxy-DPA*, Mar1(n-3 DPA) (CHEBI:140256), 4S,5-epoxy-17S-HDHA (CHEBI:138647), RvD2(n-3 DPA)*, AT-RvD4 (CHEBI:138616), 10,11-dihydro-RvE1 (CHEBI:165277), 14-HpDPA (CHEBI:136353), 4S-hydroperoxy-17S-HDHA (CHEBI:138641), PGH3 (CHEBI:134407), PGI3, Eicosatetraenoic acid (20:4,w3) (CHEBI:166893), PGF3α (CHEBI:36075), PGD3 (CHEBI:34939), Stearidonic acid (18:4,w3) (CHEBI:32389), TxA3 (CHEBI:165349), α-Linolenic acid (18:3,w3) (CHEBI:27432), Eicosapentaenoic acid (20:5,w3) (CHEBI:28364), PGG3 (CHEBI:134406), Eicosatrienoic acid (20:3,w3) (PubChem-compound 5312529), 14S-HpDHA (CHEBI:136526), 13S,14S-epoxy-maresin (CHEBI:131958), Maresin 1 (CHEBI:138249), Maresin 2 (CHEBI:138248), MCTR1 (CHEBI:138202), MCTR2 (CHEBI:138206), MCTR3 (CHEBI:138209), LGR6 receptor, RORalpha, RvD1(n-3 DPA)*, 17-oxo-RvD1 (CHEBI:132800), RvD2 (CHEBI:81565), AT-RvD2 (CHEBI:138614), 8-oxo-RvD1 (CHEBI:132797), RvD1 (CHEBI:81564), AT-RvD1 (CHEBI:138179), 16-oxo-RvD2 (CHEBI:138281), 7-oxo-RvD2 (CHEBI:138279), RvT2 (CHEBI:137018), RvT4 (CHEBI:137020), 7,8-epoxy-13R-HDPA*, 7-hydroperoxy-13R-HpDPA*, 13R-HpDPA*, RvT3 (CHEBI:137019), RvT1 (CHEBI:137011), 18-F3-IsoP*, 12-F3-IsoP*, 8-F3-IsoP*, 11-F3-IsoP*, 5-F3-IsoP*, 15-F3-IsoP (CHEBI:157746), 5-H3-IsoP*, 5-G3-IsoP*, 8-G3-IsoP*, 8-H3-IsoP*, 11-H3-IsoP*, 11-G3-IsoP*, 12-H3-IsoP*, 12-G3-IsoP*,
15-H3-IsoP*, 15-G3-IsoP*, 18-H3-IsoP*, 18-G3-IsoP*, 7-G4-NeuroP*, 4-E4-NeuroP (LIPID MAPS LMFA04010282), 4-F4-NeuroP (LIPID MAPS LMFA04010008), 4-D4-NeuroP (LIPID MAPS LMFA04010154), 11-F4-NeuroP (LIPID MAPS LMFA04010006), 14-F4-NeuroP (LIPID MAPS LMFA04010004), 7-F4-NeuroP (LIPID MAPS LMFA04010007), 17-F4-NeuroP (LIPID MAPS LMFA04010002), 10-F4-NeuroP (LIPID MAPS LMFA04010005), 13-F4-NeuroP (LIPID MAPS LMFA04010003), 20-F4-NeuroP (LIPID MAPS LMFA04010001), 4-G4-NeuroP*, 4-H4-NeuroP*, 7-H4-NeuroP*, 7-E4-NeuroP (LIPID MAPS LMFA04010298), 7-D4-NeuroP (LIPID MAPS LMFA04010170), 10-E4-NeuroP (LIPID MAPS LMFA04010314), 10-D4-NeuroP (LIPID MAPS LMFA04010186), 10-H4-NeuroP (CHEBI:185511), 10-G4-NeuroP*, 11-E4-NeuroP (LIPID MAPS LMFA04010330), 11-D4-NeuroP (LIPID MAPS LMFA04010202), 11-H4-NeuroP (CHEBI:187424), 11-G4-NeuroP*, 13-E4-NeuroP (LIPID MAPS LMFA04010346), 13-D4-NeuroP (LIPID MAPS LMFA04010218), 13-H4-NeuroP*, 13-G4-NeuroP*, 14-E4-NeuroP (LIPID MAPS LMFA04010362), 14-D4-NeuroP (LIPID MAPS LMFA04010234), 14-H4-NeuroP (HMDB0062292), 14-G4-NeuroP*, 17-D4-NeuroP (LIPID MAPS LMFA04010250), 17-E4-NeuroP (LIPID MAPS LMFA04010378), 17-H4-NeuroP*, 17-G4-NeuroP*, 20-D4-NeuroP (LIPID MAPS LMFA04010266), 20-E4-NeuroP (LIPID MAPS LMFA04010394), 20-H4-NeuroP*, 20-G4-NeuroP*, PD2(n-3 DPA) (LIPID MAPS LMFA04000097), Mar2(n-3 DPA)*, Mar3(n-3 DPA) (CHEBI:140258), RCTR1 (LIPID MAPS LMFA04030014), RCTR2 (LIPID MAPS LMFA04030015), RCTR3 (LIPID MAPS LMFA04030016), PCTR1 (LIPID MAPS LMFA04040004), 16S,17S-epoxyprotectin (CHEBI:140225), PD1 (ChEBI 195348), PD2*, PCTR2 (LIPID MAPS LMFA04040005), PCTR3 (LIPID MAPS LMFA04040006), PDX (ChEBI 138653), 5(S)-HpEPE (CHEBI:165271), LTB5 (PubChem-compound 5283125), LTC5 (CHEBI:172777), LTA5*, LXA5 (CAS 110657-98-2), LTD5 (CHEBI:175815), 5,6-epoxy-15(S)-HEPE*, 7S-HpDHA (InChIKey IYPGULUSNSBANC-VPNHEHDPSA-M)

Linked pathways: Peroxisomal beta-oxidation
Diagram labels: Legend; Metabolite; Protein; Hypothetical reaction; Conversion; Stimulation; Catalysis; Acetylation; Phosphorylation; Excretion via urine; Senescence phenotype; Upregulation/Overexpression; Downregulation/Underexpression; Metabolite*; No ID found; Enzyme A; Enzyme A or Enzyme B is required for the reaction; Enzyme B
Notes on components:
- FPR2: =formyl peptide receptor 2 =ALX
- GPR32: =G protein-coupled receptor 32 =RVDR1
- ELOVL5: fatty acid elongase 5
- α-Linolenic acid (18:3,w3): IUPAC Name: (9Z,12Z,15Z)-octadeca-9,12,15-trienoic acid
- FADS2: gene=FADS2 Δ6-Desaturase
- FADS1: gene=FADS1 Δ5-Desaturase
- PTGS1: =Prostaglandin-endoperoxide synthase 1 =cyclooxygenase (COX)
- PTGS2: =prostaglandin-endoperoxide synthase 2 =cyclooxygenase (COX)
- 13S,14S-epoxy-maresin: (13R)-S-glutathionyl-(14S)-hydroxy-(4Z,7Z,9E,11E,16Z,19Z)-docosahexaenoic acid
- Maresin 1: 7R,14S-dihydroxy-4Z,8E,10E,12Z,16Z,19Z-docosahexaenoic acid
- Maresin 2: (13R,14S)-dihydroxy-(4Z,7Z,9E,11E,16Z,19Z)-docosahexaenoic acid
- MCTR1: (13R)-S-glutathionyl-(14S)-hydroxy-(4Z,7Z,9E,11E,16Z,19Z)-docosahexaenoic acid
- MCTR2: (13R)-S-cysteinylglycinyl-(14S)-hydroxy-(4Z,7Z,9E,11E,16Z,19Z)-docosahexaenoic acid
- MCTR3: (13R)-S-cysteinyl-(14S)-hydroxy-(4Z,7Z,9E,11E,16Z,19Z)-docosahexaenoic acid
- GGT1: gamma-glutamyltransferase 1
- DPEP1: dipeptidase 1
- PTGS2: acetylated COX2 or aspirine-treated COX2
- GSTM4: glutathione S-transferase mu 4
- PDX: (4Z,7Z,10S,11E,13Z,15E,17S,19Z)-10,17-dihydroxydocosahexaenoic acid
Literature for components:
- Mitochondrial dysfunction-associated senescence Oncogene-induced senescence(RAS) Irradiation-induced senescence: PMID 29477613
- Irradiation-induced Senescence: PMID 29477613
- Mitochondrial dysfunction-associated senescence Oncogene-induced senescence(RAS): PMID 29477613
- 8-F3-IsoP*: PMID 28956582
- Irradiation-induced senescence: PMID 29477613
References:
- Reich EE et al. (2001) Brain regional quantification of F-ring and D-/E-ring isoprostanes and neuroprostanes in Alzheimer's disease. Am J Pathol. PMID 11141503
- Rodriguez AR et al. (2020) First total syntheses of the pro-resolving lipid mediators 7(S),13(R),20(S)-Resolvin T1 and 7(S),13(R)-Resolvin T4. Tetrahedron Lett. PMID 32313313
- Deng B et al. (2014) Maresin biosynthesis and identification of maresin 2, a new anti-inflammatory and pro-resolving mediator from human macrophages. PLoS One. PMID 25036362
- Gabbs M et al. (2015) Advances in Our Understanding of Oxylipins Derived from Dietary PUFAs. Adv Nutr. PMID 26374175
- Yang P et al. (2014) Prostaglandin E3 metabolism and cancer. Cancer Lett. PMID 24657656
- Wiley CD et al. (2021) Oxylipin biosynthesis reinforces cellular senescence and allows detection of senolysis. Cell Metab. PMID 33811820
- Jordan PM et al. (2022) Specialized pro-resolving mediators: biosynthesis and biological role in bacterial infections. FEBS J. PMID 34741578
- Dyall SC et al. (2022) Polyunsaturated fatty acids and fatty acid-derived lipid mediators: Recent advances in the understanding of their biosynthesis, structures, and functions. Prog Lipid Res. PMID 35508275
- Serhan CN et al. (2011) Resolvins and protectins in inflammation resolution. Chem Rev. PMID 21766791
- Dalli J et al. (2016) Maresin conjugates in tissue regeneration biosynthesis enzymes in human macrophages. Proc Natl Acad Sci U S A. PMID 27791009
- Yin H et al. (2005) Regiochemistry of neuroprostanes generated from the peroxidation of docosahexaenoic acid in vitro and in vivo. J Biol Chem. PMID 15894799
- Ferreira I et al. (2022) Resolvins, Protectins, and Maresins: DHA-Derived Specialized Pro-Resolving Mediators, Biosynthetic Pathways, Synthetic Approaches, and Their Role in Inflammation. Molecules. PMID 35268778
- Li QF et al. (2020) Maresins: anti-inflammatory pro-resolving mediators with therapeutic potential. Eur Rev Med Pharmacol Sci. PMID 32706084
- Hansen TV et al. (2017) The novel lipid mediator PD1(n-3 DPA): An overview of the structural elucidation, synthesis, biosynthesis and bioactions. Prostaglandins Other Lipid Mediat. PMID 28602942
- Lefils-Lacourtablaise J et al. (2013) The eicosapentaenoic acid metabolite 15-deoxy-δ(12,14)-prostaglandin J3 increases adiponectin secretion by adipocytes partly via a PPARγ-dependent mechanism. PLoS One. PMID 23734181
- Wallis JG et al. (2002) Polyunsaturated fatty acid synthesis: what will they think of next? Trends Biochem Sci. PMID 12217522
- Stenvik Haatveit Å et al. (2023) The biosynthetic pathways of the protectins. Prostaglandins Other Lipid Mediat. PMID 37806439
- Dalli J et al. (2013) Novel n-3 immunoresolvents: structures and actions. Sci Rep. PMID 23736886
- Nourooz-Zadeh J et al. (1997) Evidence for the formation of F3-isoprostanes during peroxidation of eicosapentaenoic acid. Biochem Biophys Res Commun. PMID 9240462
- Galano JM et al. (2017) Isoprostanes, neuroprostanes and phytoprostanes: An overview of 25years of researchin chemistry and biology. Prog Lipid Res. PMID 28923590
- Tjonahen E et al. (2006) Resolvin E2: identification and anti-inflammatory actions: pivotal role of human 5-lipoxygenase in resolvin E series biosynthesis. Chem Biol. PMID 17114001
- Libreros S et al. (2020) A New E-Series Resolvin: RvE4 Stereochemistry and Function in Efferocytosis of Inflammation-Resolution. Front Immunol. PMID 33643307
- William L Smith (2005) Cyclooxygenases, peroxide tone and the allure of fish oil Curr Opin Cell Biol. PMID 15780594
- Hernandez-Segura A et al. (2018) Hallmarks of Cellular Senescence. Trends Cell Biol. PMID 29477613
- Reich EE et al. (2000) Formation of novel D-ring and E-ring isoprostane-like compounds (D4/E4-neuroprostanes) in vivo from docosahexaenoic acid. Biochemistry. PMID 10694406
- Gao L et al. (2006) Formation of F-ring isoprostane-like compounds (F3-isoprostanes) in vivo from eicosapentaenoic acid. J Biol Chem. PMID 16569632
- Reinertsen AF et al. (2021) Stereoselective Synthesis and Structural Confirmation of the Specialized Pro-Resolving Mediator Resolvin E4. J Org Chem. PMID 33534565
- Kahnt AS et al. (2023) Formation of lipoxins and resolvins in human leukocytes. Prostaglandins Other Lipid Mediat. PMID 36878381
- Mainka M et al. (2022) On the biosynthesis of specialized pro-resolving mediators in human neutrophils and the influence of cell integrity. Biochim Biophys Acta Mol Cell Biol Lipids. PMID 34942381
- Marhuenda J et al. (2017) Effect of the dietary intake of melatonin- and hydroxytyrosol-rich wines by healthy female volunteers on the systemic lipidomic-related oxylipins. Food Funct. PMID 28956582
- Saini RK et al. (2018) Omega-3 and omega-6 polyunsaturated fatty acids: Dietary sources, metabolism, and significance - A review. Life Sci. PMID 29715470
- Protectins, Resolvins and Maresins - Specialized Pro-Resolving Mediators .
- Dalli J et al. (2015) Novel proresolving and tissue-regenerative resolvin and protectin sulfido-conjugated pathways. FASEB J. PMID 25713027
- Liu M et al. (2022) Protective Potential of Maresins in Cardiovascular Diseases. Front Cardiovasc Med. PMID 35859590
- Primdahl KG et al. (2016) Synthesis of 13(R)-Hydroxy-7Z,10Z,13R,14E,16Z,19Z Docosapentaenoic Acid (13R-HDPA) and Its Biosynthetic Conversion to the 13-Series Resolvins. J Nat Prod. PMID 27704804
- Kohli P et al. (2009) Resolvins and protectins: mediating solutions to inflammation. Br J Pharmacol. PMID 19594757
- Perry SC et al. (2020) 15-Lipoxygenase-1 biosynthesis of 7S,14S-diHDHA implicates 15-lipoxygenase-2 in biosynthesis of resolvin D5. J Lipid Res. PMID 32404334
- Hong S et al. (2014) Maresin-like lipid mediators are produced by leukocytes and platelets and rescue reparative function of diabetes-impaired macrophages. Chem Biol. PMID 25200603
- Liening S et al. (2019) Liquid chromatography-coupled mass spectrometry analysis of glutathione conjugates of oxygenated polyunsaturated fatty acids. Prostaglandins Other Lipid Mediat. PMID 31323323
- Zhuang XY et al. (2022) Key Enzymes in Fatty Acid Synthesis Pathway for Bioactive Lipids Biosynthesis. Front Nutr. PMID 35284441
- Chiang N et al. (2020) Specialized pro-resolving mediator network: an update on production and actions. Essays Biochem. PMID 32885825
- Djuricic I et al. (2021) Beneficial Outcomes of Omega-6 and Omega-3 Polyunsaturated Fatty Acids on Human Health: An Update for 2021. Nutrients. PMID 34371930
- Vidar Hansen T et al. (2022) Protectins: Their biosynthesis, metabolism and structure-functions. Biochem Pharmacol. PMID 36341938
- Petrie JR et al. (2010) Rapid expression of transgenes driven by seed-specific constructs in leaf tissue: DHA production. Plant Methods. PMID 20222981
- Tang S et al. (2018) Maresins: Specialized Proresolving Lipid Mediators and Their Potential Role in Inflammatory-Related Diseases. Mediators Inflamm. PMID 29674943
- Serhan CN et al. (2022) E-series resolvin metabolome, biosynthesis and critical role of stereochemistry of specialized pro-resolving mediators (SPMs) in inflammation-resolution: Preparing SPMs for long COVID-19, human clinical trials, and targeted precision nutrition. Semin Immunol. PMID 35227568
- Dasilva G et al. (2019) Non-Targeted LC-MS/MS Assay for Screening Over 100 Lipid Mediators from ARA, EPA, and DHA in Biological Samples Based on Mass Spectral Fragmentations. Molecules. PMID 31248084
- Koletzko B et al. (2019) FADS1 and FADS2 Polymorphisms Modulate Fatty Acid Metabolism and Dietary Impact on Health. Annu Rev Nutr. PMID 31433740
- Musiek ES et al. (2004) Quantification of F-ring isoprostane-like compounds (F4-neuroprostanes) derived from docosahexaenoic acid in vivo in humans by a stable isotope dilution mass spectrometric assay. J Chromatogr B Analyt Technol Biomed Life Sci. PMID 14659440
- Brenna JT et al. (2022) New understandings of the pathway of long-chain polyunsaturated fatty acid biosynthesis. Curr Opin Clin Nutr Metab Care. PMID 34937850
- Steffen Braune et al. (2020) Effect of Prostanoids on Human Platelet Function: An Overview . PMID 33260972
- Yang M et al. (2022) The role of Resolvin D1 in liver diseases. Prostaglandins Other Lipid Mediat. PMID 35292355
- Serhan CN et al. (2015) Protectins and maresins: New pro-resolving families of mediators in acute inflammation and resolution bioactive metabolome. Biochim Biophys Acta. PMID 25139562
- Oh SF et al. (2011) Pro-resolving actions and stereoselective biosynthesis of 18S E-series resolvins in human leukocytes and murine inflammation. J Clin Invest. PMID 21206090
- Smith W (1989) Eicosanoid nomenclature. Prostaglandins. PMID 2748920
- Wiley CD et al. (2019) Secretion of leukotrienes by senescent lung fibroblasts promotes pulmonary fibrosis. JCI Insight. PMID 31687975
- Serhan CN et al. (2018) Resolvins in inflammation: emergence of the pro-resolving superfamily of mediators. J Clin Invest. PMID 29757195
- Wiktorowska-Owczarek A et al. (2015) PUFAs: Structures, Metabolism and Functions. Adv Clin Exp Med. PMID 26771963